A human disease entry

Genes
p53 (mutation) (tumor protein p53)
p16/INK4A (mutation, LOH, hypermethylation) (cyclin dependent kinase inhibitor 2A)
Cyclin D1 (amplification) (cyclin D1)
EGFR (amplification) (epidermal growth factor receptor)
c-MYC (amplification) (MYC proto-oncogene, bHLH transcription factor)
Cyclin E (amplification) (cyclin E1; cyclin E2)

This disease is Laryngeal cancer.
KEGG disease H00055
Category: Cancer

Laryngeal cancer is one of the most common malignancies in Europe, with about 52,000 new cases per year, 90% of them occurring in men. Smoke and alcohol represent the major behavioral risk factors. Of all laryngeal cancers, some 95% are squamous cell carcinomas. Some molecular events have been described in laryngeal squamous cell carcinoma (LSCC). Although tumor suppressor inactivation of p53 and p16 is common in these tumors (about 50% each), oncogenic activation is less well characterized. Cyclin D1 and epidermal growth factor receptor amplification have been reported in one-third and one-quarter of LSCCs, respectively, both related to advanced stages, whereas c-myc could be amplified in 13% of cases although without associated overexpression.

Parent group
Head and neck cancer
Solid tumor

Classification
Human diseases in ICD-11 classification > 02 Neoplasms > Malignant neoplasms, except primary neoplasms of lymphoid, haematopoietic, central nervous system or related tissues > Malignant neoplasms, stated or presumed to be primary, of specified sites, except of lymphoid, haematopoietic, central nervous system or related tissues > Malignant neoplasms of middle ear, respiratory or intrathoracic organs > 2C23  Malignant neoplasms of larynx

Cross-references
ICD-11: 2C23
MeSH: D007822

References
Licitra L et al. Cancer of the larynx. Crit Rev Oncol Hematol 47:65-80 (2003) PMID:12853099 [description, gene, tumor type]
Nadal A and Cardesa A. Molecular biology of laryngeal squamous cell carcinoma. Virchows Arch 442:1-7 (2003) PMID:12536308 [description, gene, tumor type]
Abnet CC. Carcinogenic food contaminants. Cancer Invest 25:189-96 (2007) PMID:17530489 [carcinogen]
Seitz HK and Stickel F. Molecular mechanisms of alcohol-mediated carcinogenesis. Nat Rev Cancer 7:599-612 (2007) PMID:17646865 [carcinogen]
Lee KW et al. Different impact from betel quid, alcohol and cigarette: risk factors for pharyngeal and laryngeal cancer. Int J Cancer 117:831-6 (2005) PMID:15957167 [carcinogen]
Boffetta P et al. Cancer risk from occupational and environmental exposure to polycyclic aromatic hydrocarbons. Cancer Causes Control 8:444-72 (1997) PMID:9498904
Wong O and Foliart DE. Epidemiological factors of cancer in Louisiana. J Environ Pathol Toxicol Oncol 12:171-83 (1993) PMID:8189372
Tolbert PE. Oils and cancer. Cancer Causes Control 8:386-405 (1997) PMID:9498901
Stern FB et al. Proportionate mortality among unionized roofers and waterproofers. PMID:10723042 [carcinogen]
Hsu YM et al. Size-resolved sulfuric acid mist concentrations at phosphate fertilizer manufacturing facilities in Florida. Ann Occup Hyg 51:81-9 (2007) PMID:17032693 [carcinogen]
Blair A and Kazerouni N. Reactive chemicals and cancer. Cancer Causes Control 8:473-90 (1997) PMID:9498905
Wogan GN et al. Environmental and chemical carcinogenesis. Semin Cancer Biol 14:473-86 (2004) PMID:15489140 [carcinogen]
Sasco AJ et al. Tobacco smoking and cancer: a brief review of recent epidemiological evidence. Lung Cancer 45 Suppl 2:S3-9 (2004) PMID:15552776 [carcinogen]
Greenman J et al. Markers in cancer of the larynx and pharynx. Clin Otolaryngol Allied Sci 25:9-18 (2000) PMID:10764231 [marker]
Almadori G et al. Molecular markers in laryngeal squamous cell carcinoma: towards an integrated clinicobiological approach. Eur J Cancer 41:683-93 (2005) PMID:15763643 [marker]
Nylander K et al. The p53 molecule and its prognostic role in squamous cell carcinomas of the head and neck. J Oral Pathol Med 29:413-25 (2000) PMID:11016683 [marker]
